MNXR206405: reaction in the MetaNetX namespace

Reaction: (9Z)-hexadecenoate + H(+) + PG(16:1(9Z)/0:0) = PG(16:1(9Z)/16:1(9Z)) + H2O
Mass and charge balanced.

The same reaction in each source database:
- VMH PLIPA2G161: Water + Phosphatidylglycerol (dihexadec-9-enoyl, n-C16:1) => h + Hexadecenoate (n-C16:1) + 1-Acyl-sn-glycero-3-phosphoglycerol (n-C16:1)
